Antibiotic biosynthesis in Streptomyces vinaceus

Class: Antibiotic biosynthesis

Member: Alpha-ketoglutarate-dependent L-arginine hydroxylase, gene vioC, UniProt Q6WZB0, EC 1.14.11.41
  L-arginine + 2-oxoglutarate + O2 = (2S,3S)-hydroxyarginine + succinate + CO2 [RHEA:36607] PMID:15368580, PMID:15368582, PMID:19490124
  Cofactors: Fe cation
  Location: Membrane; Single-pass membrane protein
  Function: Involved in the biosynthesis of capreomycidine, an unusual amino acid used by non-ribosomal peptide synthases (NRPS) to make the tuberactinomycin class of peptide antibiotics such as viomycin and capreomycin. Catalyzes the stereospecific hydroxylation of the C3 of (2S)-arginine to generate (3S)-hydroxy-(2S)-arginine. Usually clavaminic acid synthase-like oxygenases catalyze the formation of threo diastereomers, however VioC produces the erythro diastereomer of beta-carbon-hydroxylated L-arginine. It exerts a broad substrate specificity by accepting the analogs L-homoarginine and L-canavanine for the beta-carbon hydroxylation.
Member: Capreomycidine synthase, gene vioD, UniProt Q84CG1, EC 4.2.1.145
  (2S,3S)-hydroxyarginine = (2S,3R)-capreomycidine + H2O [RHEA:38159] PMID:15368581, PMID:15368582
  Cofactors: pyridoxal 5'-phosphate
  Evidence for the pathway: experimental (PMID:15368581, PMID:15368582)
